prom1b (ZFIN:ZDB-GENE-031003-1)
GO-CAM causal activity model. Organism: Danio rerio.

Annotated activities:
- prom1b acts causally upstream of or within photoreceptor cell outer segment organization [mutant phenotype: PMID 31362982]
Other statements:
- prom1b (located in apical plasma membrane) [direct assay: PMID 22492354]